Causal activity model. Organism: Saccharomyces cerevisiae S288C.

1. tRNA binding, enabled by MEX67 [direct assay: PMID 29212662]
   part of: tRNA processing (part of tRNA export from nucleus) [PMID 29212662]
2. protein binding, enabled by MTR2 [physical interaction: PMID 10952996]
   part of: tRNA processing (part of tRNA export from nucleus) [PMID 29212662]

Gene products: MEX67, MTR2

Model: Mex67-Mtr2 functions in tRNA nuclear export